beta-Alanine metabolism in an unnamed organism
Subsystem of Thomas2014 - The effect of aspirin resistance on platelet metabolism (constraint-based modelling) (BioModels MODEL1401290000), a genome-scale metabolic model of an unnamed organism. It holds 1 reaction and 1 gene.

reaction | equation | compartment | EC | gene rule | PMID
APAT2rm: 3-Aminopropanoate:2-oxoglutarate aminotransferase (m) | beta-Alanine mitochondria + 2-Oxoglutarate mitochondria <-> L-Glutamate mitochondria + Malonate semialdehyde mitochondria | mitochondrion | 2.6.1.19, 2.6.1.55 | 18 | -